Organism: Homo sapiens

Regulation collected from pathway and interaction resources:
1. PTK2 (Focal adhesion kinase 1) inhibits [this gene product] [CA1, Cui2007, Wang; PMID 11369769, 15070900]
2. SH3KBP1 (SH3 domain-containing kinase-binding protein 1) inhibits [this gene product] [CA1, Cui2007, Wang; PMID 15070900]
3. Signalling regulators without a cited paper, each activates [this gene product]: RAC1, RHOA [Wang]
4. Binding partners, no direction known: ACTB [HINT, Wang; PMID 20383143]; ACTN1 [HuRI, InnateDB; PMID 25416956]; ACTN2 [HPRD, Lit-BM-17, SPIKE; PMID 10656685, 9675099, 16713569]; [this gene product] [HINT, HPRD, HuRI; PMID 15808860, 9675099]; ACTN4 [HPRD, HuRI, InnateDB; PMID 10656685, 25416956]; ADORA2A [HPRD, SPIKE; PMID 12837758]; CAMK2A [CA1, Cui2007, Wang; PMID 11160423]; CDC73 [SPIKE; PMID 18687124]; DLG4 [CA1, Cui2007, Wang; PMID 9009191]; GRIN2A [CA1, Cui2007, Wang; PMID 11246149, 12379661, 9009191, 9728925, 9952395]; ITGB1 [CA1, Cui2007, Wang; PMID 2116421]; NCAPH [CA1, Cui2007, Wang; PMID 11160423]; PLD2 [CA1, Cui2007, Wang; PMID 10801846]; RPH3A [CA1, Cui2007, Wang; PMID 8943213]; TRAF1 [HuRI, InnateDB; PMID 25416956]

Intercellular roles and location: ecm, intracellular

Target: ACTN3
Identifier: Q08043
Protein name: Alpha-actinin-3